# PITPNB, phosphatidylinositol transfer protein, beta (Homo sapiens)

Lipid-related gene in the LIPID MAPS Proteome Database (LMP000472). Gene ID 23760. UniProt P48739.

Synonyms: PI-TP-beta; PtdInsTP; VIB1B
Alternate names: phosphatidylinositol transfer protein beta isoform; PtdIns transfer protein beta; phosphotidylinositol transfer protein, beta
Map Location: 22q12.1
Summary: This gene encodes a cytoplasmic protein that catalyzes the transfer of phosphatidylinositol and phosphatidylcholine between membranes. This transfer activity is required for COPI complex-mediated retrograde transport from the Golgi apparatus to the endoplasmic reticulum. Alternative splicing of this gene results in multiple transcript variants. [provided by RefSeq, Sep 2013]
Function: Catalyzes the transfer of PtdIns and phosphatidylcholine between membranes.
Ptm: Constitutive phosphorylation of Ser-262 has no effect on phospholipid transfer activity but is required for Golgi targeting.
Similarity: Belongs to the PtdIns transfer protein family. PI transfer class I subfamily.
Subcellular Location: Cytoplasm . Golgi apparatus .
Tissue Specificity: Widely expressed in various tissues including brain.
Reactome pathways: Glycerophospholipid biosynthesis; Phospholipid metabolism; PI and PC transport between ER and Golgi membranes; PI Metabolism
GO function: lipid binding (IEA)
GO process: glycerophospholipid biosynthetic process (TAS); in utero embryonic development (IEA); lipid metabolic process (NAS); phospholipid metabolic process (TAS); phospholipid transport (TAS); small molecule metabolic process (TAS)
GO component: endoplasmic reticulum membrane (TAS); extracellular vesicular exosome (IDA); Golgi membrane (TAS)
Domains: Phosphatidylinositol transfer protein; START-like domain